Model for the oxidation of thiosulfate by the Sox system
Structural basis for specificity and promiscuity in a carrier protein/enzyme system from the sulfur cycle. Daniel B. Grabarczyk, et al. Proc Natl Acad Sci U S A. 2015 Dec 29;112(52):E7166-E7175. PMC4702959, F1

Model for the oxidation of thiosulfate by the Sox system. Pathway intermediates are carried by the SoxYZ complex through conjugation to a cysteine residue on the SoxY swinging arm (shown as –S−). A small c-type cytochrome acts as the direct electron acceptor from the Sox enzymes. In some sulfur-oxidizing bacteria, the Sox pathway is cyclical and thiosulfate is completely oxidized to sulfate (solid arrows). Other sulfur-oxidizing bacteria lack the SoxCD enzyme, and the sulfane intermediate is used to produce polymeric sulfur species in the form of sulfur globules, which are subsequently oxidized to sulfate by a cytoplasmic pathway (dotted arrow) (). Sulfane transfer between SoxYZ and the sulfur globules is likely mediated by the rhodanese-like protein SoxL (). As well as partnering the canonical Sox enzymes, SoxYZ probably also interacts with SoxEF/FccAB (), a flavocytochrome c with a poorly defined function in the Sox mechanism (). Additionally, SoxYZ has been implicated in sulfite oxidation in A. vinosum where it is suggested sulfite is carried as a SoxY-cysteine-S-sulfinate derivative, which then interacts with unidentified partners ().
